3H-pyrimido[1,2-alpha]purin-10-one + O2 + H2O = 3H,5H-pyrimido[1,2-alpha]purin-6,10-dione + H2O2
Rhea reaction RHEA:83655

Left side:
- 3H-pyrimido[1,2-alpha]purin-10-one [pyrimido[1,2-α]purin-10(3H)-one]: CHEBI:233250; formula C8H5N5O, charge 0; SMILES O=c1c2nc[nH]c2nc2ncccn12
- O2 [dioxygen]: CHEBI:15379; formula O2, charge 0; SMILES O=O
- H2O [water]: CHEBI:15377; formula H2O, charge 0; SMILES O
Right side:
- 3H,5H-pyrimido[1,2-alpha]purin-6,10-dione [3H,5H-pyrimido[1,2-α]purin-6,10-dione]: CHEBI:233251; formula C8H5N5O2, charge 0; SMILES O=c1ccn2c(=O)c3nc[nH]c3nc2[nH]1
- H2O2 [hydrogen peroxide]: CHEBI:16240; formula H2O2, charge 0; SMILES OO
Reaction SMILES (left to right): O=C1C2=C(/N=C3/N=CC=CN13)NC=N2.O=O.[H]O[H]>>O=C1C=CN2C(=O)C3=C(/N=C\2N1)NC=N3.[H]OO[H]
Status: approved, chemically balanced.

Literature: PMID:17311424
